A compound

[Properties]
* Formula: C20H34O5
* Exact mass: 354.2406
* Mol weight: 354.48

[Classification]
* Compounds with biological roles > Lipids > Eicosanoids > Prostaglandins
* Lipids > FA  Fatty acyls > FA03 Eicosanoids > FA0301 Prostaglandins

Name of this compound: Prostaglandin D1
KEGG compound C06438

[Cross-references]
* CAS: 17968-82-0
* PubChem: 8672
* LIPIDMAPS: LMFA03010049
* NIKKAJI: J14.895D
